Organism: Homo sapiens
Assembly: Homodimer

Components:
VEGFC (Vascular endothelial growth factor C, UniProt P49767), 2 copies

Reactome: R-HSA-195360
Evidence: biological system reconstruction evidence based on inference from background scientific knowledge used in manual assertion (ECO:0005547)
References: PMID 9233800

Complex: Vascular endothelial growth factor C complex
Complex Portal accession: CPX-7403

Binds and activates VEGFR-2 (P35968), which potently promotes angiogenesis, and VEGFR3 (P35916) which is responsible for adult lymphangiogenesis and proliferation of endothelial cells.

Properties: Homodimer,. The mature peptide appears to be largely non-covalently linked. Produced with large N- and C-terminal propeptides and gain activity toward VEGFR2 and VEGFR3 on proteolytic processing

Gene Ontology: extracellular space (GO:0005615); growth factor activity (GO:0008083); growth factor complex (GO:0036454); vascular endothelial growth factor signaling pathway (GO:0038084)